a 1,2-diacyl-sn-glycero-3-phospho-(1D-myo-inositol-5-phosphate) + H2O = a 1,2-diacyl-sn-glycero-3-phospho-(1D-myo-inositol) + phosphate
Rhea reaction RHEA:41147

Left side:
- a 1,2-diacyl-sn-glycero-3-phospho-(1D-myo-inositol-5-phosphate) [1-phosphatidyl-1D-myo-inositol 5-phosphate(3−)]: CHEBI:57795; formula C11H15O16P2R2, charge -3; SMILES *C(=O)OC[C@H](COP(=O)([O-])O[C@H]1[C@H](O)[C@@H](OP(=O)([O-])[O-])[C@H](O)[C@@H](O)[C@H]1O)OC(*)=O
- H2O [water]: CHEBI:15377; formula H2O, charge 0; SMILES O
Right side:
- a 1,2-diacyl-sn-glycero-3-phospho-(1D-myo-inositol) [1-phosphatidyl-1D-myo-inositol(1−)]: CHEBI:57880; formula C11H16O13PR2, charge -1; SMILES *C(=O)OC[C@H](COP(=O)([O-])O[C@@H]1[C@H](O)[C@H](O)[C@@H](O)[C@H](O)[C@H]1O)OC(*)=O
- phosphate [hydrogenphosphate]: CHEBI:43474; formula HO4P, charge -2; SMILES O=P([O-])([O-])O
Reaction SMILES (left to right): *C(=O)OC[C@]([H])(COP(=O)([O-])O[C@H]1[C@H](O)[C@@H](OP(=O)([O-])[O-])[C@H](O)[C@@H](O)[C@H]1O)OC(*)=O.[H]O[H]>>*C(=O)OC[C@H](COP(=O)([O-])O[C@@H]1[C@H](O)[C@H](O)[C@@H](O)[C@H](O)[C@H]1O)OC(*)=O.O=P([O-])([O-])O
Status: approved, chemically balanced.
Gene Ontology function: GO:0102091 phosphatidylinositol-5-phosphate phosphatase activity
General form of 3 reaction(s):
- 1,2-dioctanoyl-sn-glycero-3-phospho-(1D-myo-inositol-5-phosphate) + H2O = 1,2-dioctanoyl-sn-glycero-3-phospho-(1D-myo-inositol) + phosphate (RHEA:42308)
- a 1-acyl-2-hexanoyl-sn-glycero-3-phospho-(1D-myo-inositol-5-phosphate) + H2O = a 1-acyl-2-hexanoyl-sn-glycero-3-phospho-(1D-myo-inositol) + phosphate (RHEA:42320)
- 1,2-dibutyryl-sn-glycero-3-phospho-(1D-myo-inositol-5-phosphate) + H2O = 1,2-dibutyryl-sn-glycero-3-phospho-(1D-myo-inositol) + phosphate (RHEA:42584)

Enzymes curated in Swiss-Prot (5 proteins, 5 organisms):
- Dictyostelium discoideum (Social amoeba): plip, Phospholipid-inositol phosphatase (Q86IG3; physiological direction left-to-right; experimental; PMID:12878591)
- Homo sapiens (Human): SYNJ1, Polyphosphatidylinositol phosphatase SYNJ1 (O43426; physiological direction left-to-right; experimental; PMID:33349335)
- Bos taurus (Bovine): SYNJ1, Polyphosphatidylinositol phosphatase SYNJ1 (O18964; physiological direction left-to-right; by similarity)
- Mus musculus (Mouse): Synj1, Polyphosphatidylinositol phosphatase SYNJ1 (Q8CHC4; physiological direction left-to-right; by similarity)
- Rattus norvegicus (Rat): Synj1, Polyphosphatidylinositol phosphatase SYNJ1 (Q62910; physiological direction left-to-right; by similarity)

Literature: PMID:15247229
